Pathway: L-tryptophan biosynthesis
Organism: Aeropyrum pernix (strain ATCC 700893 / DSM 11879 / JCM 9820 / NBRC 100138 / K1)

Class: Amino-acid biosynthesis

Sub-pathway: L-tryptophan from chorismate
Step 1 of 5: Anthranilate synthase component 1, gene trpE (APE_2553.1), UniProt Q9Y8T0, EC 4.1.3.27
  chorismate + L-glutamine = anthranilate + pyruvate + L-glutamate + H(+) [RHEA:21732]
  Cofactors: Mg(2+)
  Regulation: Feedback inhibited by tryptophan.
Step 2 of 5: Anthranilate phosphoribosyltransferase, gene trpD (APE_2551), UniProt Q9Y8T2, EC 2.4.2.18
  N-(5-phospho-beta-D-ribosyl)anthranilate + diphosphate = 5-phospho-alpha-D-ribose 1-diphosphate + anthranilate [RHEA:11768]
  Cofactors: Mg(2+)
  Evidence for the pathway: by sequence model
Step 3 of 5: N-(5'-phosphoribosyl)anthranilate isomerase, gene trpF (APE_2547), UniProt Q9Y8T6, EC 5.3.1.24
  N-(5-phospho-beta-D-ribosyl)anthranilate = 1-(2-carboxyphenylamino)-1-deoxy-D-ribulose 5-phosphate [RHEA:21540]
Step 4 of 5: Indole-3-glycerol phosphate synthase, gene trpC (APE_2546), UniProt Q9Y8T7, EC 4.1.1.48
  1-(2-carboxyphenylamino)-1-deoxy-D-ribulose 5-phosphate + H(+) = (1S,2R)-1-C-(indol-3-yl)glycerol 3-phosphate + CO2 + H2O [RHEA:23476]
Step 5 of 5: Tryptophan synthase alpha chain, gene trpA (APE_2550), UniProt Q9Y8T3, EC 4.2.1.20
  (1S,2R)-1-C-(indol-3-yl)glycerol 3-phosphate + L-serine = D-glyceraldehyde 3-phosphate + L-tryptophan + H2O [RHEA:10532]
  Evidence for the pathway: by sequence model
Step 5 of 5: Tryptophan synthase beta chain 1, gene trpB1 (APE_2548), UniProt Q9Y8T5, EC 4.2.1.20
  (1S,2R)-1-C-(indol-3-yl)glycerol 3-phosphate + L-serine = D-glyceraldehyde 3-phosphate + L-tryptophan + H2O [RHEA:10532]
  Cofactors: pyridoxal 5'-phosphate
  Function: The beta subunit is responsible for the synthesis of L-tryptophan from indole and L-serine.
Step 5 of 5: Tryptophan synthase beta chain 2, gene trpB2 (APE_2316), UniProt Q9Y9H2, EC 4.2.1.20
  (1S,2R)-1-C-(indol-3-yl)glycerol 3-phosphate + L-serine = D-glyceraldehyde 3-phosphate + L-tryptophan + H2O [RHEA:10532]
  Cofactors: pyridoxal 5'-phosphate
  Function: The beta subunit is responsible for the synthesis of L-tryptophan from indole and L-serine.
